Beta-enolase (gene ENO3, UniProt Q3ZC09, BMDBP00455)

Organism: Bos taurus
Type: enzyme
EC: 4.2.1.11
General function: Carbohydrate transport and metabolism
Specific function: Appears to have a function in striated muscle development and regeneration.

Pathways
Carbohydrate degradation; Glycolysis (SMP0087222); Pyruvate from D-glyceraldehyde 3-phosphate: step 4/5

Associated metabolites
Phosphoenolpyruvic acid; 2-Phosphoglyceric acid; Magnesium; 2-Phospho-D-glyceric acid